Causal activity model. Organism: Mus musculus.

1. activity of Col6a1 [PMID 26945058]
   is causally upstream of or within muscle organ development [PMID 26945058]

2. activity of Bmal1 [PMID 26945058]
   is causally upstream of or within autophagy [PMID 26945058]

3. activity of Col6a1 [PMID 26945058]
   is causally upstream of or within gene expression [PMID 26945058]

4. activity of Bmal1 [PMID 26945058]
   is causally upstream of or within gene expression [PMID 26945058]

5. activity of Bmal1 [PMID 26945058]
   is causally upstream of or within circadian rhythm [PMID 26945058]

6. activity of Col6a1 [PMID 26945058]
   is causally upstream of or within circadian rhythm [PMID 26945058]

Gene products: Bmal1, Col6a1

Model: Col6a1, Bmal1 mouse PMID:26945058